serpine1 (ZFIN:ZDB-GENE-070912-60)
Organism: Danio rerio
Type: Gene Ontology causal activity model

Annotated activities:
- serpine1 acts causally upstream of or within negative regulation of plasminogen activation [PMID 23702291]
- serpine1 has serine-type endopeptidase inhibitor activity [PMID 23702291]